Gnat2 mouse PMID:32049342
GO-CAM causal activity model. Organism: Mus musculus.

Activities:
1. activity of Gnat2 [mutant phenotype: PMID 32049342]
   is causally upstream of or within camera-type eye development [mutant phenotype: PMID 32049342]
2. activity of Gnat2 [mutant phenotype: PMID 32049342]
   is causally upstream of or within dopamine metabolic process [mutant phenotype: PMID 32049342]
3. activity of Gnat2 [mutant phenotype: PMID 32049342]
   is causally upstream of or within response to UV [mutant phenotype: PMID 32049342]

Gene products: Gnat2